LPP: innate immunity interactions
Curated in InnateDB. Organism: Homo sapiens.

RNF2 (RING1B) physically associates with LPP (physical association). coimmunoprecipitation, epithelial cell, prostate gland, PMID 24457600
SUZ12 physically associates with LPP (physical association). anti bait coimmunoprecipitation, epithelial cell, prostate gland, PMID 24457600